retinol palmitate
Danio rerio, Comparative Toxicogenomics Database, MeSH C014794

Interactions in context:
- [retinol palmitate results in increased abundance of Vitamin A] inhibits the reaction [Valproic Acid results in increased expression of BAXA mRNA] (PMID 38191030)
- [retinol palmitate results in increased abundance of Vitamin A] inhibits the reaction [Valproic Acid results in increased expression of BCL2A mRNA] (PMID 38191030)
- [retinol palmitate results in increased abundance of Vitamin A] inhibits the reaction [Valproic Acid results in increased expression of CASP3A mRNA] (PMID 38191030)
- [retinol palmitate results in increased abundance of Vitamin A] inhibits the reaction [Valproic Acid results in decreased expression of ELAVL3 mRNA] (PMID 38191030)
- [retinol palmitate results in increased abundance of Vitamin A] inhibits the reaction [Valproic Acid results in decreased expression of GFAP mRNA] (PMID 38191030)
- [retinol palmitate results in increased abundance of Vitamin A] inhibits the reaction [Valproic Acid results in decreased expression of MBPB mRNA] (PMID 38191030)
- [retinol palmitate results in increased abundance of Vitamin A] inhibits the reaction [Valproic Acid results in decreased expression of NEUROG1 mRNA] (PMID 38191030)
- [retinol palmitate results in increased abundance of Vitamin A] inhibits the reaction [Valproic Acid results in decreased expression of SYN2A mRNA] (PMID 38191030)
- [retinol palmitate results in increased abundance of Vitamin A] inhibits the reaction [Valproic Acid results in increased expression of TP53 mRNA] (PMID 38191030)

Effects on cell and tissue processes:
- [retinol palmitate results in increased abundance of Vitamin A] inhibits the reaction [Valproic Acid results in increased apoptotic process] (PMID 38191030)
- [retinol palmitate results in increased abundance of Vitamin A] inhibits the reaction [Valproic Acid results in increased detection of oxidative stress] (PMID 38191030)
- [retinol palmitate results in increased abundance of Vitamin A] inhibits the reaction [[Valproic Acid results in increased detection of oxidative stress] which results in decreased superoxide dismutase activity] (PMID 38191030)
- [retinol palmitate results in increased abundance of Vitamin A] inhibits the reaction [[Valproic Acid results in increased detection of oxidative stress] which results in increased abundance of Hydrogen Peroxide] (PMID 38191030)
- [retinol palmitate results in increased abundance of Vitamin A] inhibits the reaction [[Valproic Acid results in increased detection of oxidative stress] which results in increased abundance of Reactive Oxygen Species] (PMID 38191030)
- [retinol palmitate results in increased abundance of Vitamin A] inhibits the reaction [[Valproic Acid affects larval development] which affects swimming behavior] (PMID 38191030)
- [retinol palmitate results in increased abundance of Vitamin A] inhibits the reaction [[Valproic Acid affects larval development] which results in decreased locomotory behavior] (PMID 38191030)
